lmrA regulon
Bacillus subtilis 168, CoryneRegNet 7

Regulator gene: BSU_02680, transcriptional repressor of lmrAB and yxaGH operons (flavonoid and antibiotic resistance)

Targets (1):
Operon starting at BSU_02680
  - lmrA (BSU_02680), transcriptional repressor of lmrAB and yxaGH operons (flavonoid and antibiotic resistance): site TTGAATCAAGATAATAGACCAGTCACTATATTTTTGATTGCA, experimental (DBTBS), PMID 12718394, 15317768
